# SLC2A4RG (SLC2A4 regulator)

Organism: Homo sapiens
Source: OmniPath curated transcription factor targets

Targets, with the resources that list them (1):
- SLC2A4 (solute carrier family 2 member 4): CollecTRI, DoRothEA, TRRUST; PMID 14630949
